Lipa mouse PMID:29374543
Organism: Mus musculus
Type: Gene Ontology causal activity model
Gene products: Lipa

Activities:
1. activity of Lipa [mutant phenotype: PMID 29374543]
   occurs in: brown fat [PMID 29374543]
   is causally upstream of or within gene expression [mutant phenotype: PMID 29374543]
2. activity of Lipa [mutant phenotype: PMID 29374543]
   occurs in: brown fat [PMID 29374543]
   is causally upstream of or within lysosome organization [mutant phenotype: PMID 29374543]
3. activity of Lipa [mutant phenotype: PMID 29374543]
   occurs in: brown fat [PMID 29374543]
   is causally upstream of or within mitochondrion organization [mutant phenotype: PMID 29374543]
4. activity of Lipa [mutant phenotype: PMID 29374543]
   occurs in: brown fat [PMID 29374543]
   is causally upstream of or within lipid import into cell [mutant phenotype: PMID 29374543]
5. activity of Lipa [mutant phenotype: PMID 29374543]
   occurs in: brown fat [PMID 29374543]
   is causally upstream of or within fatty acid metabolic process [mutant phenotype: PMID 29374543]
6. activity of Lipa [mutant phenotype: PMID 29374543]
   is causally upstream of or within adipose tissue development [mutant phenotype: PMID 29374543]
7. activity of Lipa [mutant phenotype: PMID 29374543]
   is causally upstream of or within adaptive thermogenesis [mutant phenotype: PMID 29374543]
8. activity of Lipa [mutant phenotype: PMID 29374543]
   is causally upstream of or within response to cold [mutant phenotype: PMID 29374543]